Reaction: H+ + NADPH + S-Adenosyl-L-methionine + [Methionine synthase]-cob(II)alamin <-> NADP+ + S-Adenosyl-L-homocysteine + [Methionine synthase]-methylcob(I)alamin (SABIO-RK)